# NLRP3 inflammasome

Organism: Homo sapiens
Source: CORUM
Cell line: in vitro
Purification: electron microscopy; experimental interaction detection
Reference: PMID 24630722

SARS-CoV-2 N protein directly interacts with NLRP3 and facilitates the oligomerization of ASC. The N-NLRP3-ASC complex promotes the assembly and activation of the NLRP3 inflammasome and induces hyperinflammation (PMID:34341353). The Zika virus NS5 protein (PMID:29317641) and M protein of Dengue virus (PMID:31413130) are known to interact with NLRP3 to activate the NLRP3 inflammasome thus exacerbating disease progression.

Subunits (3):
- CASP1 (caspase 1): Caspase-1
- NLRP3 (NLR family pyrin domain containing 3): NACHT, LRR and PYD domains-containing protein 3
- PYCARD (PYD and CARD domain containing): Apoptosis-associated speck-like protein containing a CARD

Synonyms: NLRP3-PYCARD-CASP1 complex; NLRP3-ASC-CASP1 complex
Functions: response to reactive oxygen species; pattern recognition receptor signaling pathway; modulation by virus of host process; positive regulation of interleukin-1 beta production; positive regulation of interleukin-18 production; defense response to bacterium; response to dsRNA; innate immune response; positive regulation of inflammatory response; defense response to fungus; defense response to virus; canonical inflammasome complex; NLRP3 inflammasome complex; cytokine precursor processing
Disease: SARS-CoV-2 N protein aggravates lung injury through facilitating the NLRP3 inflammasome activation (PMID:34341353).
